# XltR regulon

Organism: Marinomonas sp. MWYL1
Source: RegPrecise 3
Regulator type: Transcription factor
Regulation mode: repressor
Size: 7 genes in 2 operons
Method: comparative genomics reconstruction; positions are relative to the first gene's start codon

Regulated operons:
- xltR. Sites: TAATGTTAACGTTAACATTC at -187 (score 6.3); TAACGTTAACATTCACATTC at -181 (score 4.8); AAATGTTAACGATAACATCA at -131 (score 5.7). Genes: xltR (Mmwyl1_1984): Transcriptional regulator of xylitol utilization, LacI family.
- xltC-xltA-xltB-xylB-xylB-dhs. Sites: TGATGTTATCGTTAACATTT at -124 (score 5.7); GAATGTGAATGTTAACGTTA at -74 (score 4.8); GAATGTTAACGTTAACATTA at -68 (score 6.3). Genes: xltC (Mmwyl1_1985): Xylitol ABC transporter, periplasmic substrate-binding protein; xltA (Mmwyl1_1986): Xylitol ABC transporter, ATP-binding component; xltB (Mmwyl1_1987): Xylitol ABC transporter, permease component; xylB (Mmwyl1_1988): Xylulose kinase (EC 2.7.1.17); xylB (Mmwyl1_1989): Xylulose kinase (EC 2.7.1.17); dhs (Mmwyl1_1990): Diacetyl/L-xylulose reductase (EC 1.1.1.10).

Biological process: Xylitol utilization
Effector: Xylitol
Regulator family: LacI
Regulator locus tag: Mmwyl1_1984
Regulog: XltR - Oceanospirillales/Alteromonadales
